beta-Alanine
Homo sapiens, Comparative Toxicogenomics Database, MeSH D015091

Effects on cell and tissue processes:
- [[Melatonin co-treated with ortho-topolin riboside] affects amino acid metabolic process] which results in decreased abundance of beta-Alanine, in A549 Cells (PMID 38325522)
- [ortho-topolin riboside affects amino acid metabolic process] which affects the abundance of beta-Alanine, in Lung, Cell Line, Tumor (PMID 38325522)
- [ortho-topolin riboside affects amino acid metabolic process] which results in decreased abundance of beta-Alanine, in A549 Cells (PMID 35066937, 38325522)
- [ortho-topolin riboside affects amino acid metabolic process] which results in decreased abundance of beta-Alanine, in Lung, Cell Line, Tumor (PMID 35066937)
- [ortho-topolin riboside affects amino acid metabolic process] which results in increased abundance of beta-Alanine, in A549 Cells (PMID 35066937)
